Organisms with evidence: Crithidia fasciculata, Escherichia coli B, Escherichia coli K-12 substr. MG1655
Source: MetaCyc

Steps:
1. spermidine + glutathione + ATP => H+ + glutathionylspermidine + ADP + phosphate (EC 6.3.1.9, 6.3.1.8)
   enzyme: glutathionylspermidine synthetase, gene not recorded
   enzyme: glutathionylspermidine synthetase [Escherichia coli], encoded by gss (b2988); cofactors: Mg2+; inhibited by phosphonate; located in cytosol
   enzyme: glutathionylspermidine synthetase [Crithidia fasciculata], encoded by gspS, TryS

Genes (3): gss, gspS, TryS

Pathway name: glutathionylspermidine biosynthesis

Identifier: PWY-4121
Pathway class: Amide, Amidine, Amine, and Polyamine Biosynthesis; Reductant Biosynthesis
Linked pathways: spermidine -> spermidine biosynthesis I
Expected taxonomic range: Bacteria; Eukaryota
References: PMID 3883489, 8999955

Summary:
Polyamines (such as spermidine) and thiols (such as glutathione) are found in millimolar concentrations in most living organisms. Polyamines have a variety of roles, including charge neutralization and complexation of the anionic phosphodiester backbone of DNA. Thiols also have many roles, including detoxification of xenobiotics and reactive oxygen species, maintaining the redox balance in the cell, and serving as cofactors for many enzymatic reactions (see γ-glutamyl cycle).

Several organisms are able to conjugate the two together, by forming an amide link between spermidine and glutathione, resulting in either of the two forms N1-glutathionylspermidine, or N8-glutathionylspermidine.

This compound was first discovered in Escherichia coli [Dubin59], but was not characterized in regard to its physiological role. Later it was shown that the compound is present in the pathogenetic protozoa Trypanosoma and Leishmania [PMID 3883489]. In these parasites, a second glutathione molecule is added to glutathionylspermidine, forming trypanothione, which in these organisms provides the functional roles of glutathione (see trypanothione biosynthesis).

The conjugation of glutathione and spermidine to glutathionylspermidine can be catalyzed by either of two enzymes. In Escherichia coli the only enzyme that can catalyze the reaction is glutathionylspermidine synthetase. However, it has been shown that in Trypanosomes both glutathionylspermidine synthetase and trypanothione synthetase can catalyze the reaction. The second enzyme also catalyzes the conversion of glutathionylspermidine to trypanothione.

Glutathionylspermidine can be recycled back to spermidine and glutathione by an amidase activity ( glutathionylspermidine + H2O ↔ glutathione + spermidine) which both of these enzymes possess [PMID 8999955].

Another amide derivative of glutathione is glutathione amide (see glutathione amide metabolism).
